# exo-acting protein-alpha-N-acetylgalactosaminidase
KEGG ortholog K25767
Symbol: nag31
EC: 3.2.1.217

## Functional classification
  KEGG Orthology (KO) > Not Included in Pathway or Brite > Unclassified: metabolism > Enzymes with EC numbers
  Enzymes > 3. Hydrolases > 3.2  Glycosylases > 3.2.1  Glycosidases, i.e. enzymes that hydrolyse O- and S-glycosyl compounds > 3.2.1.217  exo-acting protein-alpha-N-acetylgalactosaminidase

## Cross-references
  COG: COG1501
  CAZy: GH31

## References
  Rahfeld P et al. Prospecting for microbial alpha-N-acetylgalactosaminidases yields a new class of GH31 O-glycanase. J Biol Chem 294:16400-16415 (2019) PMID:31530641
